iCstr1054FB23 (BioModels MODEL2304270001): Inositol phosphate metabolism
Organism: Corynebacterium striatum
4 reactions and 4 genes.

reaction | equation | compartment | EC | gene rule | PMID
Myo-inositol 1-phosphatase | H2O + 1D-myo-Inositol 1-phosphate -> Myo-Inositol + Phosphate | default | 3.1.3.25 | I6I11_13500 or I6I11_03385 or I6I11_04445 | -
1D-myo-inositol-3-phosphate lyase (isomerizing) | D-Glucose 6-phosphate <-> 1D-myo-Inositol 3-phosphate | default | 5.5.1.4 | - | -
1D-myo-Inositol 3-phosphate phosphohydrolase | H2O + 1D-myo-Inositol 3-phosphate -> Myo-Inositol + Phosphate | default | 3.1.3.25 | I6I11_13500 or I6I11_03385 or I6I11_04445 | -
Triose-phosphate isomerase | Dihydroxyacetone phosphate <-> Glyceraldehyde 3-phosphate | default | 5.3.1.1 | I6I11_02200 | -